microRNA: hsa-miR‑139-5p
Species: Homo sapiens
Database: miRTarBase
Content: experimentally tested microRNA to target interactions; genes are those of the organism named

Repressed targets with strong evidence (1):
- CCNB1 (cyclin B1): Luciferase reporter assay, Western blotting, qRT-PCR (site AAUGUGGUUACUUCCUACUGUAGG); PMID 35181869
